Entourage: Visualizing Relationships between Biological Pathways using Contextual Subsets
Entourage: Visualizing Relationships between Biological Pathways using Contextual Subsets. Alexander Lex, et al. IEEE Trans Vis Comput Graph. ;19(12):2536-2545. PMC4196276, Fig. 8

However, when tested in clinical trials, TNF-alpha inhibiting compounds were not effective against GVHD but could later be repositioned for the treatment of Rheumatoid Arthritis (focus pathway). Entourage shows Rheumatoid Athritis as closely related to the GVHD pathway (see pathway list on the left). Entourage also reveals seemingly contradictory roles of TNF-alpha. It is involved in cell death (Apoptosis) and also in cancer (i.e., uncontrolled cell growth) through the MAPK signaling pathway.
